The Bacterial Hemolysin A (TlyA) Family (TC 1.C.109)

Transporter Classification Database family. Class 1: Channels/Pores; subclass 1.C: Pore-Forming Toxins (Proteins and Peptides). 6 transport systems.

1.C.109.1.1  Hemolysin A, TlyA of 240 aas
Example: TlyA of Brachyspira (Serpulina) hyodysenteriae [Spirochaetes]
Substrates: molecule
Protein: tlyA (Q06803) - Hemolysin A - Brachyspira hyodysenteriae (Treponema hyodysenteriae)

1.C.109.1.2  S-Hemolysin of 271 aas (Rajesh et al. 2013).
Example: S-Hemolysin of Streptomyces coelicolor [Actinobacteria]
Substrates: molecule
Protein: Q9S218 - Putative membrane protein - Streptomyces coelicolor (strain ATCC BAA-471 / A3(2) / M145)

1.C.109.1.3  Putative hemolysin of 253 aas, TlyA. In one study hemolysin activity was not detected, but adhsion to Caco cells was demonstrated (Sałamaszyńska-Guz and Klimuszko 2008).
Example: TlyA of Campylobacter jejuni [Proteobacteria]
Substrates: molecule
Protein: tlyA (Q0PAS9) - Putative haemolysin - Campylobacter jejuni subsp. jejuni serotype O:2 (strain NCTC 11168)

1.C.109.1.4  Hemolysin and RNA methyltransferase of 268 aas, TlyA (Rahman et al. 2010; Monshupanee 2013). The assignment of this protein as an hemolysin has be questioned (Arenas et al. 2011).
Example: TlyA of Mycobacterium tuberculosis [Actinobacteria]
Substrates: molecule
Protein: I6YB99 - Hemolysin TlyA family protein - Mycobacterium tuberculosis H37Rv

1.C.109.1.5  Haemolysin III, TlyA family member of 279 aas (Ramarao and Sanchis 2013).
Example: Haemolysin of Bacillus cereus [Firmicutes]
Substrates: molecule
Protein: J8IXD8 - Hemolysin TlyA family protein - Bacillus cereus VD078

1.C.109.1.6  The 'non-conventional' hemolysin, TlyA, a pore-forming hemolysin with potent cytotoxic activity, is of 235 aas (Javadi and Katzenmeier 2016). It causes agglutination, fusion and permeability of synthetic liposome vesicles. Agglutination activity could also be observed with erythrocytes before the induction of its pore-forming hemolytic activity. TlyA also induces disruption of liposome membranes (Lata and Chattopadhyay 2014).
Example: TlyA of Helicobacter pylori [Proteobacteria]
Substrates: molecule
Protein: C7BYV0 - TlyA protein - Helicobacter pylori (strain B38) - 1 TMS